heme oxygenase (biliverdin-producing, ferredoxin)
Rhea reaction RHEA:50232

Enzyme classification: EC 1.14.15.20, heme oxygenase (biliverdin-producing, ferredoxin)
Equation: heme b + 6 reduced [2Fe-2S]-[ferredoxin] + 3 O2 + 8 H(+) = biliverdin IXalpha + CO + Fe(2+) + 6 oxidized [2Fe-2S]-[ferredoxin] + 3 H2O
Left side:
- heme b [ferroheme b(2−)]: CHEBI:60344; formula C34H30FeN4O4, charge -2; SMILES C=CC1=C(C)C2=Cc3c(C=C)c(C)c4n3[Fe-2]35n6c(c(C)c(CCC(=O)[O-])c6=CC6=[N+]3C(=C4)C(C)=C6CCC(=O)[O-])=CC1=[N+]25
- 6 x reduced [2Fe-2S]-[ferredoxin]: GENERIC:10001; reactive part [2Fe-2S](1+) (CHEBI:33738)
- 3 x O2 [dioxygen]: CHEBI:15379; formula O2, charge 0; SMILES O=O
- 8 x H(+) [hydron]: CHEBI:15378; formula H, charge 1; SMILES [H+]
Right side:
- biliverdin IXalpha [biliverdin(2−)]: CHEBI:57991; formula C33H32N4O6, charge -2; SMILES C=CC1=C(C)/C(=C/C2=N/C(=C\c3[nH]c(/C=C4\NC(=O)C(C)=C4C=C)c(C)c3CCC(=O)[O-])C(CCC(=O)[O-])=C2C)NC1=O
- CO [carbon monoxide]: CHEBI:17245; formula CO, charge 0; SMILES [C-]#[O+]
- Fe(2+) [iron(2+)]: CHEBI:29033; formula Fe, charge 2; SMILES [Fe+2]
- 6 x oxidized [2Fe-2S]-[ferredoxin]: GENERIC:10000; reactive part [2Fe-2S](2+) (CHEBI:33737)
- 3 x H2O [water]: CHEBI:15377; formula H2O, charge 0; SMILES O
Reaction SMILES (left to right): C=CC1=C(C)/C2=C/C3=C(C=C)C(C)=C4/C=C5/C(C)=C(CCC(=O)[O-])C6=[N+]5[Fe-2]5(N43)N3C(=C6)C(CCC(=O)[O-])=C(C)/C3=C/C1=[N+]25.S1[Fe]S[Fe+]1.S1[Fe]S[Fe+]1.S1[Fe]S[Fe+]1.S1[Fe]S[Fe+]1.S1[Fe]S[Fe+]1.S1[Fe]S[Fe+]1.O=O.O=O.O=O.[H+].[H+].[H+].[H+].[H+].[H+].[H+].[H+]>>C=CC1=C(C)/C(=C/C2=N/C(=C\C3=C(CCC(=O)[O-])C(C)=C(/C=C4\NC(=O)C(C)=C4C=C)N3)C(CCC(=O)[O-])=C2C)NC1=O.[C-]#[O+].[Fe+2].S1[Fe+]S[Fe+]1.S1[Fe+]S[Fe+]1.S1[Fe+]S[Fe+]1.S1[Fe+]S[Fe+]1.S1[Fe+]S[Fe+]1.S1[Fe+]S[Fe+]1.[H]O[H].[H]O[H].[H]O[H]
Status: approved, chemically balanced.
Cross-references: MetaCyc RXN-17523; KEGG R11579

Literature: PMID:12167331, PMID:15560792, PMID:18846276
